Text mining of the figure suggests these Homo sapiens genes: ATM, ATR, ATRIP, RAD51

Caption: DNA end resection dictates the pathway choice for both DNA repair and checkpoint response DSBs can be repaired by NHEJ or by HR that requires 3′ ssDNA generated by end resection. Checkpoint kinase ATM is activated on the dsDNA flanking the break, whereas ATR is activated on the ssDNA structure generated by resection. Thus, DNA end resection promotes HR and ATR activation and attenuates NHEJ and ATM activation.
Paper: Sharpening the ends for repair: mechanisms and regulation of DNA resection. Sharad C. Paudyal, et al. Acta Biochim Biophys Sin (Shanghai). 2016 Jul;48(7):647-657. PMC4930117, F1
Pathway figure: DNA end resection dictates the pathway choice for both DNA repair and checkpoint response DSBs can be repaired by NHEJ or by HR that requires 3′ ssDNA generated by end resection
